# intracellular multiplication protein IcmJ
KEGG ortholog K12212
Symbol: icmJ, dotN

Functional classification:
KEGG Orthology (KO) > Brite Hierarchies > Protein families: signaling and cellular processes > Secretion system
Secretion system > Type IV secretion system > Icm/Dot secretion system protein

Cross-references:
TC: 3.A.7.9.1
